Organism: Saccharomyces cerevisiae S288C
Location: Vacuole membrane; Multi-pass membrane protein.
General function: Involved in amino acid export from vacuole
Specific function: Required for lysis of autophagic vesicles after delivery to the vacuole

Protein: Autophagy-related protein 22 (ATG22, YCL038C, UniProt P25568)